Pathway figure: Biosynthetic pathway of longifolene in this study
Paper: Manipulation of the precursor supply for high-level production of longifolene by metabolically engineered Escherichia coli. Yujin Cao, et al. Sci Rep. 2019;9:95. PMC6331559, F1

Caption: Biosynthetic pathway of longifolene in this study. Enzymes involved in the MEP pathway includes: Dxs, 1-deoxy-D-xylulose-5-phosphate synthase; Dxr, 1-deoxy-D-xylulose 5-phosphate reductoisomerase; IspD, 4-pyrophosphocytidyl-2-C-methyl-D-erythritol synthase; IspE, 4-pyrophosphocytidyl-2-C-methylerythritol kinase; IspF, 2-C-methyl-D-erythritol 2,4-cyclopyrophosphate synthase; IspG, 4-hydroxy-3-methylbut-2-enyl pyrophosphate synthase; IspH, 1-hydroxy-2-methyl-butenyl 4-pyrophosphate reductase. Enzymes involved in the MVA pathway includes: MvaE, acetyl-CoA acetyltransferase/HMG-CoA reductase; MvaS, HMG-CoA synthase; MK, mevalonate kinase; PMK, phosphomevalonate kinase; MVD, mevalonate pyrophosphate decarboxylase; IDI, IPP isomerase; FPPS, farnesyl pyrophosphate synthase; LgfS, longifolene synthase. Reactions responsible for NADPH, ferredoxin (Fd) and ATP consumption are indicated.
